MAP2K7 (Homo sapiens): relations recorded in Comparative Toxicogenomics Database
Pathway Commons computed the links between genes from records about chemicals. Many just mean that two genes share a chemical or a treatment in the cited papers.

MAP2K7 changes the state of FTL [PMID 16707465]; JUN [PMID 16707465]; MAPK8 [PMID 7839144, 8137421, 8878481, 9162092, 9312068, 9362518 and 250 more].
MAP2K7 controls expression of CDKN1A [PMID 15734884].
MAP2K7 has its state changed by AKR1C3 [PMID 21910479, 28939911]; AKR7A2 [PMID 21910479, 28939911]; ALB [PMID 11961005, 28939911]; ALOX5 [PMID 10698703, 28939911]; AOC3 [PMID 16081681, 28939911]; APP [PMID 12192006, 24276282, 28939911]; ATP7A [PMID 28939911, 29058724]; CAT [PMID 7491977, 9825118, 11297530, 11641398, 18930813, 19231354 and 7 more]; CSF2 [PMID 28939911, 37871686]; CYP1A1 [PMID 25061110, 28939911]; CYP1A2 [PMID 25061110, 28939911]; CYP2C9 [PMID 25061110, 28939911]; CYP2D6 [PMID 25061110, 28939911]; CYP2E1 [PMID 25061110, 28939911]; CYP3A4 [PMID 25061110, 28939911]; CYP4A11 [PMID 25061110, 28939911]; DCXR [PMID 28595002, 28939911]; GPX1 [PMID 8824885, 28939911]; HTN3 [PMID 18975018, 28939911]; IAPP [PMID 23793354, 28939911]; IFNG [PMID 24518246, 28939911]; IGF1 [PMID 22843358, 28939911]; IL13 [PMID 24518246, 28939911]; IL1B [PMID 10802230, 28939911]; INS [PMID 22031853, 28939911].
MAP2K7 has its state changed by NQO1 [PMID 9343371, 15044633, 28939911]; POR [PMID 20561902, 21215309, 25061110, 27558805, 28939911, 29058724]; PRDX1 [PMID 28939911]; PRKCD [PMID 25523949, 28939911]; PRNP [PMID 17112476, 28939911]; SIRT6 [PMID 28939911, 36356655]; SLC45A4 [PMID 28939911, 29058724]; SNCA [PMID 28939911]; SOD1 [PMID 8824885, 28939911]; SOD2 [PMID 10464329, 11297530, 12538496, 16162655, 16910777, 18930813 and 5 more]; TNF [PMID 7534305, 8974401, 9215629, 9374527, 9384583, 9564042 and 7 more]; VEGFA [PMID 28939911, 31162603].
MAP2K7 is affected by 2,3,7,8-tetrachlorodibenzodioxine [PMID 28681081]; CGP 52608 [PMID 28238834]; Copper [PMID 30911355]; Diallyl sulfide [PMID 21695758]; Resveratrol [PMID 23557933]; Vitamin E [PMID 19244175]; aflatoxin B1 [PMID 30157460]; andrographolide [PMID 24814888]; atrazine [PMID 22378314]; benzo[a]pyrene [PMID 27901495]; bisphenol A [PMID 31601247]; bisphenol F [PMID 31601247]; bufalin [PMID 23949904]; butanal [PMID 26079696]; cadmium dichloride [PMID 12160620]; caffeine [PMID 35688186]; cannabidiol [PMID 30096889]; chelator [PMID 30911355]; deguelin [PMID 25322282]; diallyl disulfide [PMID 21695758]; diallyl trisulfide [PMID 21695758]; diazinon [PMID 22964155]; dicrotophos [PMID 28302478]; doxorubicin [PMID 29803840]; formaldehyde [PMID 23649840].
MAP2K7 is affected by hydrogen peroxide [PMID 28939911]; obeticholic acid [PMID 27939613]; paracetamol [PMID 22230336]; trichostatin A [PMID 28542535]; urethane [PMID 28818685]; valproic acid [PMID 23527032, 29154799].
MAP2K7 is in a complex with AHRR; MAP3K5; RORA.